MNXR166879: reaction in the MetaNetX namespace

Reaction: (4R)-hydroxysphinganine (MNXM1104918) + 2-hydroxyhexacosanoyl-CoA (MNXM162624) = H(+) (MNXM1) + N-(2-hydroxyhexacosanyl)-(4R)-hydroxysphinganine (MNXM63157) + CoA (MNXM727276)
Mass and charge balanced.
Compounds:
- (4R)-hydroxysphinganine (MNXM1104918; chebi:64124), C18H40NO3, charge 1, SMILES CCCCCCCCCCCCCC[C@@H](O)[C@@H](O)[C@@H]([NH3+])CO
- 2-hydroxyhexacosanoyl-CoA (MNXM162624; chebi:134414), C47H82N7O18P3S, charge -4, SMILES CCCCCCCCCCCCCCCCCCCCCCCCC(O)C(=O)SCCNC(=O)CCNC(=O)[C@H](O)C(C)(C)COP(=O)([O-])OP(=O)([O-])OC[C@H]1O[C@@H](N2C=NC3=C2N=CN=C3N)[C@H](O)[C@@H]1OP(=O)([O-])[O-]
- H(+) (MNXM1; mnx:PROTON), H, charge 1, SMILES [H+]
- N-(2-hydroxyhexacosanyl)-(4R)-hydroxysphinganine (MNXM63157; chebi:52374), C44H89NO5, charge 0, SMILES CCCCCCCCCCCCCCCCCCCCCCCCC(O)C(=O)N[C@@H](CO)[C@H](O)[C@H](O)CCCCCCCCCCCCCC
- CoA (MNXM727276; chebi:57287), C21H32N7O16P3S, charge -4, SMILES CC(C)(COP(=O)([O-])OP(=O)([O-])OC[C@H]1O[C@@H](N2C=NC3=C2N=CN=C3N)[C@H](O)[C@@H]1OP(=O)([O-])[O-])[C@@H](O)C(=O)NCCC(=O)NCCS

The same reaction in each source database:
- Rhea 33487: 2-hydroxyhexacosanoyl-CoA + (4R)-hydroxysphinganine = N-(2-hydroxyhexacosanyl)-(4R)-hydroxysphinganine + CoA + H(+)
